EC 2.5.1.19: 3-phosphoshikimate 1-carboxyvinyltransferase (part 1 of 2)

Reaction catalysed:
- 3-phosphoshikimate + phosphoenolpyruvate = 5-O-(1-carboxyvinyl)-3-phosphoshikimate + phosphate
Other names: 3-enol-pyruvoylshikimate-5-phosphate synthase; 5-enolpyruvylshikimate-3-phosphate synthase; EPSP synthase
Class: Transferases (EC 2.-.-.-) > Transferring alkyl or aryl groups, other than methyl groups (EC 2.5.-.-) > Transferring alkyl or aryl groups, other than methyl groups (EC 2.5.1.-)
Rhea reactions: 3-phosphoshikimate + phosphoenolpyruvate = 5-O-(1-carboxyvinyl)-3-phosphoshikimate + phosphate (RHEA:21256)
Cofactors recorded on its proteins: Zn(2+) (61)
Pathways recorded on its proteins:
- Metabolic intermediate biosynthesis; chorismate biosynthesis; chorismate from D-erythrose 4-phosphate and phosphoenolpyruvate (849)
- Metabolic intermediate biosynthesis; chorismate biosynthesis (45)

Swiss-Prot proteins (650 in 645 organisms):
- Acaryochloris marina (strain MBIC 11017): aroA (B0C218)
- Acetivibrio thermocellus (strain ATCC 27405 / DSM 1237 / JCM 9322 / NBRC 103400 / NCIMB 10682 / NRRL B-4536 / VPI 7372) (Clostridium thermocellum): aroA (A3DK03)
- Achromobacter sp. (strain LBAA): aroA (P0A2Y5)
- Acidiphilium cryptum (strain JF-5): aroA (A5FUH8)
- Acidithiobacillus ferrooxidans (strain ATCC 23270 / DSM 14882 / CIP 104768 / NCIMB 8455) (Ferrobacillus ferrooxidans (strain ATCC 23270)): aroA (B7J781)
- Acidithiobacillus ferrooxidans (strain ATCC 53993 / BNL-5-31) (Leptospirillum ferrooxidans (ATCC 53993)): aroA (B5EQ20)
- Acidothermus cellulolyticus (strain ATCC 43068 / DSM 8971 / 11B): aroA (A0LS98)
- Actinobacillus pleuropneumoniae serotype 3 (strain JL03): aroA (B0BNY1)
- Actinobacillus pleuropneumoniae serotype 5b (strain L20): aroA (A3N063)
- Actinobacillus pleuropneumoniae serotype 7 (strain AP76): aroA (B3GXD4)
- Actinobacillus succinogenes (strain ATCC 55618 / DSM 22257 / CCUG 43843 / 130Z): aroA (A6VMU5)
- Aeromonas salmonicida: aroA (Q03321)
- Aeromonas salmonicida (strain A449): aroA (A4SM13)
- Aeropyrum pernix (strain ATCC 700893 / DSM 11879 / JCM 9820 / NBRC 100138 / K1): aroA (Q9YEK9)
- Afipia carboxidovorans (strain ATCC 49405 / DSM 1227 / KCTC 32145 / OM5) (Oligotropha carboxidovorans): aroA (B6JCN2)
- Agrobacterium sp. (strain CP4): aroA (Q9R4E4)
- Ajellomyces capsulatus (strain G186AR / H82 / ATCC MYA-2454 / RMSCC 2432) (Darling's disease fungus) (Histoplasma capsulatum): HCBG_03893 (C0NL63)
- Ajellomyces capsulatus (strain H143) (Darling's disease fungus) (Histoplasma capsulatum): HCDG_03716 (C6HCG7)
- Ajellomyces dermatitidis (strain ER-3 / ATCC MYA-2586) (Blastomyces dermatitidis): BDCG_01028 (C5G8R4)
- Akkermansia muciniphila (strain ATCC BAA-835 / DSM 22959 / JCM 33894 / BCRC 81048 / CCUG 64013 / CIP 107961 / Muc): aroA (B2UN97)
- Aliarcobacter butzleri (strain RM4018) (Arcobacter butzleri): aroA (A8EWE5)
- Aliivibrio fischeri (strain ATCC 700601 / ES114) (Vibrio fischeri): aroA (Q5E3Z0)
- Aliivibrio fischeri (strain MJ11) (Vibrio fischeri): aroA (B5FG60)
- Aliivibrio salmonicida (strain LFI1238) (Vibrio salmonicida (strain LFI1238)): aroA (B6EIX8)
- Alkalilimnicola ehrlichii (strain ATCC BAA-1101 / DSM 17681 / MLHE-1): aroA (Q0AA54)
- Alkaliphilus metalliredigens (strain QYMF): aroA (A6TL04)
- Alkaliphilus oremlandii (strain OhILAs) (Clostridium oremlandii (strain OhILAs)): aroA (A8MH16)
- Anaeromyxobacter dehalogenans (strain 2CP-C): aroA (Q2IMC8)
- Anaeromyxobacter dehalogenans (strain ATCC BAA-258 / DSM 21875 / 2CP-1): aroA (B8J8W7)
- Anaeromyxobacter sp. (strain Fw109-5): aroA (A7H6S6)
- Anaeromyxobacter sp. (strain K): aroA (B4ULJ1)
- Aquifex aeolicus (strain VF5): aroA (O67494)
- Arabidopsis thaliana (Mouse-ear cress): At2g45300 (P05466)
- Archaeoglobus fulgidus (strain ATCC 49558 / DSM 4304 / JCM 9628 / NBRC 100126 / VC-16): aroA (O28775)
- Arthroderma otae (strain ATCC MYA-4605 / CBS 113480) (Microsporum canis): MCYG_04845 (C5FQ73)
- Aspergillus clavatus (strain ATCC 1007 / CBS 513.65 / DSM 816 / NCTC 3887 / NRRL 1 / QM 1276 / 107): aroM (A1CP85)
- Aspergillus fischeri (strain ATCC 1020 / DSM 3700 / CBS 544.65 / FGSC A1164 / JCM 1740 / NRRL 181 / WB 181) (Neosartorya fischeri): aroM (A1D244)
- Aspergillus flavus (strain ATCC 200026 / FGSC A1120 / IAM 13836 / NRRL 3357 / JCM 12722 / SRRC 167): aroM (B8N4Q9)
- Aspergillus fumigatus (strain ATCC MYA-4609 / CBS 101355 / FGSC A1100 / Af293) (Neosartorya fumigata): aroM (Q4WS76)
- Aspergillus fumigatus (strain CBS 144.89 / FGSC A1163 / CEA10) (Neosartorya fumigata): aroM (B0XRM8)
- Aspergillus nidulans (strain FGSC A4 / ATCC 38163 / CBS 112.46 / NRRL 194 / M139) (Emericella nidulans): aromA (P07547)
- Aspergillus oryzae (strain ATCC 42149 / RIB 40) (Yellow koji mold): aroM (Q2UCP6)
- Aspergillus terreus (strain NIH 2624 / FGSC A1156): aroM (Q0D0F3)
- Bacillus anthracis: aroA (Q81P64)
- Bacillus anthracis (strain A0248): aroA (C3NZR4)
- Bacillus anthracis (strain CDC 684 / NRRL 3495): aroA (C3LF06)
- Bacillus cereus (strain 03BB102): aroA (C1EYX7)
- Bacillus cereus (strain AH187): aroA (B7HVH9)
- Bacillus cereus (strain AH820): aroA (B7JSV5)
- Bacillus cereus (strain ATCC 10987 / NRS 248): aroA (Q736A7)
- Bacillus cereus (strain ATCC 14579 / DSM 31 / CCUG 7414 / JCM 2152 / NBRC 15305 / NCIMB 9373 / NCTC 2599 / NRRL B-3711): aroA (Q81C45)
- Bacillus cereus (strain B4264): aroA (B7H636)
- Bacillus cereus (strain G9842): aroA (B7ILG9)
- Bacillus cereus (strain ZK / E33L): aroA (Q63A07)
- Bacillus cytotoxicus (strain DSM 22905 / CIP 110041 / 391-98 / NVH 391-98): aroA (A7GN56)
- Bacillus licheniformis (strain ATCC 14580 / DSM 13 / JCM 2505 / CCUG 7422 / NBRC 12200 / NCIMB 9375 / NCTC 10341 / NRRL NRS-1264 / Gibson 46): aroA (Q65I39)
- Bacillus pumilus (strain SAFR-032): aroA (A8FEJ4)
- Bacillus subtilis (strain 168): aroA (P20691)
- Bacillus thuringiensis (strain Al Hakam): aroA (A0RFD1)
- Bacillus thuringiensis subsp. konkukian (strain 97-27): aroA (Q6HHF8)
- Bacillus velezensis (strain DSM 23117 / BGSC 10A6 / LMG 26770 / FZB42) (Bacillus amyloliquefaciens subsp. plantarum): aroA (A7Z612)
- Bacteroides fragilis (strain ATCC 25285 / DSM 2151 / CCUG 4856 / JCM 11019 / LMG 10263 / NCTC 9343 / Onslow / VPI 2553 / EN-2): aroA (Q5LHG9)
- Bacteroides fragilis (strain YCH46): aroA (Q64YD8)
- Bartonella henselae (strain ATCC 49882 / DSM 28221 / CCUG 30454 / Houston 1) (Rochalimaea henselae): aroA (Q6G545)
- Bartonella quintana (strain Toulouse) (Rochalimaea quintana): aroA (Q6G0X3)
- Bartonella tribocorum (strain DSM 28219 / CCUG 45778 / CIP 105476 / IBS 506): aroA (A9ILL7)
- Baumannia cicadellinicola subsp. Homalodisca coagulata: aroA (Q1LTL1)
- Bifidobacterium longum (strain DJO10A): aroA (B3DSQ0)
- Blastomyces gilchristii (strain SLH14081) (Blastomyces dermatitidis): BDBG_02999 (C5JKE6)
- Blochmanniella floridana: aroA (Q7VR41)
- Blochmanniella pennsylvanica (strain BPEN): aroA (Q492S6)
- Bordetella avium (strain 197N): aroA (Q2L2S7)
- Bordetella bronchiseptica (strain ATCC BAA-588 / NCTC 13252 / RB50) (Alcaligenes bronchisepticus): aroA (Q9RND7)
- Bordetella parapertussis (strain 12822 / ATCC BAA-587 / NCTC 13253): aroA (Q7W602)
- Bordetella pertussis (strain Tohama I / ATCC BAA-589 / NCTC 13251): aroA (P12421)
- Bordetella petrii (strain ATCC BAA-461 / DSM 12804 / CCUG 43448 / CIP 107267 / Se-1111R): aroA (A9IJI7)
- Brachyspira hyodysenteriae (strain ATCC 49526 / WA1): aroA (C0QZK3)
- Bradyrhizobium diazoefficiens (strain JCM 10833 / BCRC 13528 / IAM 13628 / NBRC 14792 / USDA 110): aroA (Q89WF2)
- Bradyrhizobium sp. (strain BTAi1 / ATCC BAA-1182): aroA (A5E8B1)
- Bradyrhizobium sp. (strain ORS 278): aroA (A4YJJ3)
- Brassica napus (Rape): P17688
- Brevibacillus brevis (strain 47 / JCM 6285 / NBRC 100599): aroA (C0ZCE9)
- Brucella abortus (strain 2308): aroA (Q2YPN6)
- Brucella abortus (strain S19): aroA (B2S7T0)
- Brucella abortus biovar 1 (strain 9-941): aroA (P0C100)
- Brucella anthropi (strain ATCC 49188 / DSM 6882 / CCUG 24695 / JCM 21032 / LMG 3331 / NBRC 15819 / NCTC 12168 / Alc 37) (Ochrobactrum anthropi): aroA (A6WUV8)
- Brucella canis (strain ATCC 23365 / NCTC 10854 / RM-666): aroA (A9M6N0)
- Brucella melitensis biotype 1 (strain ATCC 23456 / CCUG 17765 / NCTC 10094 / 16M): aroA (Q8YEG1)
- Brucella melitensis biotype 2 (strain ATCC 23457): aroA (C0RG90)
- Brucella suis (strain ATCC 23445 / NCTC 10510): aroA (B0CI45)
- Brucella suis biovar 1 (strain 1330): aroA (Q8G3C4)
- Buchnera aphidicola subsp. Acyrthosiphon pisum (strain 5A): aroA (B8D9A1)
- Buchnera aphidicola subsp. Acyrthosiphon pisum (strain APS) (Acyrthosiphon pisum symbiotic bacterium): aroA (P57396)
- Buchnera aphidicola subsp. Acyrthosiphon pisum (strain Tuc7): aroA (B8D7K3)
- Buchnera aphidicola subsp. Baizongia pistaciae (strain Bp): aroA (P59416)
- Buchnera aphidicola subsp. Cinara cedri (strain Cc): aroA (Q057N6)
- Buchnera aphidicola subsp. Schizaphis graminum (strain Sg): aroA (Q59178)
- Burkholderia ambifaria (strain ATCC BAA-244 / DSM 16087 / CCUG 44356 / LMG 19182 / AMMD) (Burkholderia cepacia (strain AMMD)): aroA (Q0BH93)
- Burkholderia ambifaria (strain MC40-6): aroA (B1YV33)
- Burkholderia cenocepacia (strain ATCC BAA-245 / DSM 16553 / LMG 16656 / NCTC 13227 / J2315 / CF5610) (Burkholderia cepacia (strain J2315)): aroA (B4EB42)
- Burkholderia cenocepacia (strain HI2424): aroA (A0K5M1)
- Burkholderia lata (strain ATCC 17760 / DSM 23089 / LMG 22485 / NCIMB 9086 / R18194 / 383): aroA (Q39IG1)
- Burkholderia multivorans (strain ATCC 17616 / 249): aroA (A9ADV6)
- Burkholderia orbicola (strain AU 1054): aroA (Q1BY28)
- Burkholderia orbicola (strain MC0-3): aroA (B1JXR9)
- Burkholderia pseudomallei (Pseudomonas pseudomallei): aroA (P39915)
- Burkholderia pseudomallei (strain K96243): aroA (Q63X54)
- Burkholderia vietnamiensis (strain G4 / LMG 22486) (Burkholderia cepacia (strain R1808)): aroA (A4JCH4)
- Caldanaerobacter subterraneus subsp. tengcongensis (strain DSM 15242 / JCM 11007 / NBRC 100824 / MB4) (Thermoanaerobacter tengcongensis): aroA (Q8RB11)
- Caldicellulosiruptor bescii (strain ATCC BAA-1888 / DSM 6725 / KCTC 15123 / Z-1320) (Anaerocellum thermophilum): aroA (B9MQK4)
- Caldicellulosiruptor saccharolyticus (strain ATCC 43494 / DSM 8903 / Tp8T 6331): aroA (A4XMY4)
- Caldivirga maquilingensis (strain ATCC 700844 / DSM 13496 / JCM 10307 / IC-167): aroA (A8MB38)
- Campylobacter concisus (strain 13826): aroA (A8Z6D5)
- Campylobacter curvus (strain 525.92): aroA (A7GXB4)
- Campylobacter fetus subsp. fetus (strain 82-40): aroA (A0RQC5)
- Campylobacter hominis (strain ATCC BAA-381 / DSM 21671 / CCUG 45161 / LMG 19568 / NCTC 13146 / CH001A): aroA (A7I0N1)
- Campylobacter jejuni (strain RM1221): aroA (Q5HUR3)
- Campylobacter jejuni subsp. doylei (strain ATCC BAA-1458 / RM4099 / 269.97): aroA (A7H3F2)
- Campylobacter jejuni subsp. jejuni serotype O:2 (strain ATCC 700819 / NCTC 11168): aroA (P0C630)
- Campylobacter jejuni subsp. jejuni serotype O:23/36 (strain 81-176): aroA (A1VZM9)
- Campylobacter jejuni subsp. jejuni serotype O:6 (strain 81116 / NCTC 11828): aroA (A8FLU4)
- Candida albicans (strain SC5314 / ATCC MYA-2876) (Yeast): ARO1 (Q5AME2)
- Candida dubliniensis (strain CD36 / ATCC MYA-646 / CBS 7987 / NCPF 3949 / NRRL Y-17841) (Yeast): ARO1 (B9WFG1)
- Candida glabrata (strain ATCC 2001 / BCRC 20586 / JCM 3761 / NBRC 0622 / NRRL Y-65 / CBS 138) (Yeast) (Nakaseomyces glabratus): ARO1 (Q6FIV4)
- Candida tropicalis (strain ATCC MYA-3404 / T1) (Yeast): ARO1 (C5M1X2)
- Carboxydothermus hydrogenoformans (strain ATCC BAA-161 / DSM 6008 / Z-2901): aroA (Q3AAT7)
- Caulobacter sp. (strain K31): aroA (B0T270)
- Caulobacter vibrioides (strain ATCC 19089 / CIP 103742 / CB 15) (Caulobacter crescentus): aroA (Q9A2H2)
- Caulobacter vibrioides (strain NA1000 / CB15N) (Caulobacter crescentus): aroA (B8H6A8)
- Cellvibrio japonicus (strain Ueda107) (Pseudomonas fluorescens subsp. cellulosa): aroA (B3PJM0)
- Cereibacter sphaeroides (strain ATCC 17023 / DSM 158 / JCM 6121 / CCUG 31486 / LMG 2827 / NBRC 12203 / NCIMB 8253 / ATH 2.4.1.) (Rhodobacter sphaeroides): aroA (Q3IW89)
- Cereibacter sphaeroides (strain ATCC 17029 / ATH 2.4.9) (Rhodobacter sphaeroides): aroA (A3PPV7)
- Chelativorans sp. (strain BNC1): aroA (Q11C97)
- Chlamydia abortus (strain DSM 27085 / S26/3) (Chlamydophila abortus): aroA (Q5L5F4)
- Chlamydia caviae (strain ATCC VR-813 / DSM 19441 / 03DC25 / GPIC) (Chlamydophila caviae): aroA (Q822G0)
- Chlamydia felis (strain Fe/C-56) (Chlamydophila felis): aroA (Q255H3)
- Chlamydia muridarum (strain MoPn / Nigg): aroA (Q9PK28)
- Chlamydia pneumoniae (Chlamydophila pneumoniae): aroA (Q9Z6M0)
- Chlamydia trachomatis serovar A (strain ATCC VR-571B / DSM 19440 / HAR-13): aroA (Q3KLZ0)
- Chlamydia trachomatis serovar D (strain ATCC VR-885 / DSM 19411 / UW-3/Cx): aroA (O84371)
- Chlamydia trachomatis serovar L2 (strain ATCC VR-902B / DSM 19102 / 434/Bu): aroA (B0B7T5)
- Chlamydia trachomatis serovar L2b (strain UCH-1/proctitis): aroA (B0BC00)
- Chlorobaculum parvum (strain DSM 263 / NCIMB 8327) (Chlorobium vibrioforme subsp. thiosulfatophilum): aroA (B3QQU6)
- Chlorobaculum tepidum (strain ATCC 49652 / DSM 12025 / NBRC 103806 / TLS) (Chlorobium tepidum): aroA (Q8KB71)
- Chlorobium chlorochromatii (strain CaD3): aroA (Q3AQ41)
- Chlorobium limicola (strain DSM 245 / NBRC 103803 / 6330): aroA (B3EGN4)
- Chlorobium luteolum (strain DSM 273 / BCRC 81028 / 2530) (Pelodictyon luteolum): aroA (Q3B659)
- Chlorobium phaeobacteroides (strain BS1): aroA (B3ENJ1)
- Chlorobium phaeobacteroides (strain DSM 266 / SMG 266 / 2430): aroA (A1BIP2)
- Chlorobium phaeovibrioides (strain DSM 265 / 1930) (Prosthecochloris vibrioformis (strain DSM 265)): aroA (A4SD12)
- Chloroflexus aggregans (strain MD-66 / DSM 9485): aroA (B8GC95)
- Chloroflexus aurantiacus (strain ATCC 29364 / DSM 637 / Y-400-fl): aroA (B9LFL8)
- Chloroflexus aurantiacus (strain ATCC 29366 / DSM 635 / J-10-fl): aroA (A9WBA4)
- Chloroherpeton thalassium (strain ATCC 35110 / GB-78): aroA (B3QZC7)
- Citrifermentans bemidjiense (strain ATCC BAA-1014 / DSM 16622 / JCM 12645 / Bem) (Geobacter bemidjiensis): aroA (B5E9T1)
- Citrobacter koseri (strain ATCC BAA-895 / CDC 4225-83 / SGSC4696): aroA (A8AIH5)
- Clavispora lusitaniae (strain ATCC 42720) (Yeast) (Candida lusitaniae): ARO1 (C4Y9D5)
- Clostridioides difficile (strain 630) (Peptoclostridium difficile): aroA (Q187E3)
- Clostridium acetobutylicum (strain ATCC 824 / DSM 792 / JCM 1419 / IAM 19013 / LMG 5710 / NBRC 13948 / NRRL B-527 / VKM B-1787 / 2291 / W): aroA (Q97KM2)
- Clostridium beijerinckii (strain ATCC 51743 / NCIMB 8052) (Clostridium acetobutylicum): aroA (A6M254)
- Clostridium botulinum (strain Alaska E43 / Type E3): aroA (B2UYK7)
- Clostridium botulinum (strain Eklund 17B / Type B): aroA (B2TQ51)
- Clostridium kluyveri (strain ATCC 8527 / DSM 555 / NBRC 12016 / NCIMB 10680 / K1): aroA (A5N6A9)
- Clostridium kluyveri (strain NBRC 12016): aroA (B9DZT0)
- Clostridium novyi (strain NT): aroA (A0Q388)
- Clostridium perfringens (strain 13 / Type A): aroA (Q8XMJ2)
- Clostridium perfringens (strain ATCC 13124 / DSM 756 / JCM 1290 / NCIMB 6125 / NCTC 8237 / Type A): aroA (Q0TT99)
- Clostridium perfringens (strain SM101 / Type A): aroA (Q0SV34)
- Clostridium tetani (strain Massachusetts / E88): aroA (Q894D2)
- Coccidioides posadasii (strain C735) (Valley fever fungus): CPC735_008210 (C5PA86)
- Colwellia psychrerythraea (strain 34H / ATCC BAA-681) (Vibrio psychroerythus): aroA (Q482G5)
- Coprinopsis cinerea (strain Okayama-7 / 130 / ATCC MYA-4618 / FGSC 9003) (Inky cap fungus) (Hormographiella aspergillata): CC1G_09809 (A8NMB4)
- Corynebacterium efficiens (strain DSM 44549 / YS-314 / AJ 12310 / JCM 11189 / NBRC 100395): aroA (Q8FRI2)
- Corynebacterium glutamicum (strain ATCC 13032 / DSM 20300 / JCM 1318 / BCRC 11384 / CCUG 27702 / LMG 3730 / NBRC 12168 / NCIMB 10025 / NRRL B-2784 / 534): aroA (Q9Z470)
- Corynebacterium glutamicum (strain R): aroA (A4QC99)
- Coxiella burnetii (strain CbuG_Q212) (Coxiella burnetii (strain Q212)): aroA (B6J1D9)
- Coxiella burnetii (strain CbuK_Q154) (Coxiella burnetii (strain Q154)): aroA (B6J892)
- Coxiella burnetii (strain Dugway 5J108-111): aroA (A9KCT5)
- Coxiella burnetii (strain RSA 331 / Henzerling II): aroA (A9NC18)
- Coxiella burnetii (strain RSA 493 / Nine Mile phase I): aroA (Q83E11)
- Crocosphaera subtropica (strain ATCC 51142 / BH68) (Cyanothece sp. (strain ATCC 51142)): aroA (B1WZH9)
- Cronobacter sakazakii (strain ATCC BAA-894) (Enterobacter sakazakii): aroA (A7MES7)
- Cryptococcus deneoformans (strain B-3501A) (Cryptococcus neoformans var. neoformans serotype D): CNBB3730 (P0CM23)
- Cryptococcus deneoformans (strain JEC21 / ATCC MYA-565) (Cryptococcus neoformans var. neoformans serotype D): CNB01990 (P0CM22)
- Cupriavidus necator (strain ATCC 17699 / DSM 428 / KCTC 22496 / NCIMB 10442 / H16 / Stanier 337) (Ralstonia eutropha): aroA (Q0KDH9)
- Cupriavidus pinatubonensis (strain JMP 134 / LMG 1197) (Cupriavidus necator (strain JMP 134)): aroA (Q46Y50)
- Cupriavidus taiwanensis (strain DSM 17343 / BCRC 17206 / CCUG 44338 / CIP 107171 / LMG 19424 / R1) (Ralstonia taiwanensis (strain LMG 19424)): aroA (B3R368)
- Dehalococcoides mccartyi (strain ATCC BAA-2100 / JCM 16839 / KCTC 5957 / BAV1): aroA (A5FRZ3)
- Dehalococcoides mccartyi (strain ATCC BAA-2266 / KCTC 15142 / 195) (Dehalococcoides ethenogenes (strain 195)): aroA (Q3Z992)
- Dehalococcoides mccartyi (strain CBDB1): aroA (Q3ZZI5)
- Deinococcus geothermalis (strain DSM 11300 / CIP 105573 / AG-3a): aroA (Q1IZN3)
- Deinococcus radiodurans (strain ATCC 13939 / DSM 20539 / JCM 16871 / CCUG 27074 / LMG 4051 / NBRC 15346 / NCIMB 9279 / VKM B-1422 / R1): aroA (Q9RVD3)
- Desulfitobacterium hafniense (strain DSM 10664 / DCB-2): aroA (B8G2R0)
- Desulfitobacterium hafniense (strain Y51): aroA (Q24V91)
- Desulforamulus reducens (strain ATCC BAA-1160 / DSM 100696 / MI-1) (Desulfotomaculum reducens): aroA (A4J3N2)
- Desulforudis audaxviator (strain MP104C): aroA (B1I3Z0)
- Dichelobacter nodosus (Bacteroides nodosus): aroA (Q46550)
- Dichelobacter nodosus (strain VCS1703A): aroA (A5EWS0)
- Dinoroseobacter shibae (strain DSM 16493 / NCIMB 14021 / DFL 12): aroA (A8LSF0)
- Edwardsiella ictaluri (strain 93-146): aroA (Q9X4H2)
- Endomicrobium trichonymphae: aroA (B1GYQ3)
- Enterobacter sp. (strain 638): aroA (A4W8S8)
- Enterococcus faecalis (strain ATCC 47077 / OG1RF): aroA (F2MTI3)
- Enterococcus faecalis (strain ATCC 700802 / V583): aroA (P0DH70)
- Eremothecium gossypii (strain ATCC 10895 / CBS 109.51 / FGSC 9923 / NRRL Y-1056) (Yeast) (Ashbya gossypii): ARO1 (Q74ZZ1)
- Erwinia tasmaniensis (strain DSM 17950 / CFBP 7177 / CIP 109463 / NCPPB 4357 / Et1/99): aroA (B2VC79)
- Escherichia coli (strain 55989 / EAEC): aroA (B7LDA0)
- Escherichia coli (strain ATCC 8739 / DSM 1576 / NBRC 3972 / NCIMB 8545 / WDCM 00012 / Crooks): aroA (B1IW23)
- Escherichia coli (strain K12 / DH10B): aroA (B1X848)
- Escherichia coli (strain K12 / MC4100 / BW2952): aroA (C4ZQ34)
- Escherichia coli (strain K12): aroA (P0A6D3)
- Escherichia coli (strain SE11): aroA (B6I8Y0)
- Escherichia coli (strain SMS-3-5 / SECEC): aroA (B1LJV6)
- Escherichia coli (strain UTI89 / UPEC): aroA (Q1RDV0)
- Escherichia coli O127:H6 (strain E2348/69 / EPEC): aroA (B7UMZ4)
- Escherichia coli O139:H28 (strain E24377A / ETEC): aroA (A7ZJZ7)
- Escherichia coli O157:H7: aroA (P0A6D4)
- Escherichia coli O157:H7 (strain EC4115 / EHEC): aroA (B5YT42)
- Escherichia coli O17:K52:H18 (strain UMN026 / ExPEC): aroA (B7NAQ7)
- Escherichia coli O1:K1 / APEC: aroA (A1A9I5)
- Escherichia coli O45:K1 (strain S88 / ExPEC): aroA (B7MHL7)
- Escherichia coli O6:H1 (strain CFT073 / ATCC 700928 / UPEC): aroA (Q8FJB6)
- Escherichia coli O6:K15:H31 (strain 536 / UPEC): aroA (Q0TJE5)
- Escherichia coli O7:K1 (strain IAI39 / ExPEC): aroA (B7NM67)
- Escherichia coli O8 (strain IAI1): aroA (B7M836)
- Escherichia coli O81 (strain ED1a): aroA (B7MS23)
- Escherichia coli O9:H4 (strain HS): aroA (A7ZYL1)
- Fusarium vanettenii (strain ATCC MYA-4622 / CBS 123669 / FGSC 9596 / NRRL 45880 / 77-13-4) (Fusarium solani subsp. pisi): NECHADRAFT_47780 (C7YZ74)
- Geobacillus kaustophilus (strain HTA426): aroA (Q5KXV5)
- Geobacillus thermodenitrificans (strain NG80-2): aroA (A4IQ78)
- Geobacter metallireducens (strain ATCC 53774 / DSM 7210 / GS-15): aroA (Q39XB8)
- Geobacter sp. (strain M21): aroA (C6E2B1)
- Geobacter sulfurreducens (strain ATCC 51573 / DSM 12127 / PCA): aroA (Q749Y6)
- Geotalea daltonii (strain DSM 22248 / JCM 15807 / FRC-32) (Geobacter daltonii): aroA (B9LZG2)
- Geotalea uraniireducens (strain Rf4) (Geobacter uraniireducens): aroA (A5GE08)
- Gloeobacter violaceus (strain ATCC 29082 / PCC 7421): aroA (Q7NLT3)
- Gloeothece citriformis (strain PCC 7424) (Cyanothece sp. (strain PCC 7424)): aroA (B7KLE7)
- Gluconobacter oxydans (strain 621H) (Gluconobacter suboxydans): aroA (Q5FTC0)
- Granulibacter bethesdensis (strain ATCC BAA-1260 / CGDNIH1): aroA (Q0BQH9)
- Haemophilus ducreyi (strain 35000HP / ATCC 700724): aroA (Q7VLN9)
- Haemophilus influenzae (strain 86-028NP): aroA (Q4QL19)
- Haemophilus influenzae (strain ATCC 51907 / DSM 11121 / KW20 / Rd): aroA (Q03421)
- Haemophilus influenzae (strain PittEE): aroA (A5UCH8)
- Haemophilus influenzae (strain PittGG): aroA (A5UJ35)
- Halalkalibacterium halodurans (strain ATCC BAA-125 / DSM 18197 / FERM 7344 / JCM 9153 / C-125) (Bacillus halodurans): aroA1 (Q9KCA6), aroA2 (Q9K9D5)
- Halobacterium salinarum (strain ATCC 29341 / DSM 671 / R1): aroA (B0R558)
- Halobacterium salinarum (strain ATCC 700922 / JCM 11081 / NRC-1) (Halobacterium halobium): aroA (Q9HQC1)
- Haloquadratum walsbyi (strain DSM 16790 / HBSQ001): aroA (Q18F09)
- Halorhodospira halophila (strain DSM 244 / SL1) (Ectothiorhodospira halophila (strain DSM 244 / SL1)): aroA (A1WUI9)
- Halorubrum lacusprofundi (strain ATCC 49239 / DSM 5036 / JCM 8891 / ACAM 34): aroA (B9LUD2)
- Hamiltonella defensa subsp. Acyrthosiphon pisum (strain 5AT): aroA (C4K4D4)
- Helicobacter acinonychis (strain Sheeba): aroA (Q17YI6)
- Helicobacter hepaticus (strain ATCC 51449 / 3B1): aroA (Q7VJV4)
- Helicobacter pylori (strain ATCC 700392 / 26695) (Campylobacter pylori): aroA (P56197)
- Helicobacter pylori (strain DSM 105292 / G27): aroA (B5Z850)
- Helicobacter pylori (strain HPAG1): aroA (Q1CSL4)
- Helicobacter pylori (strain J99 / ATCC 700824) (Campylobacter pylori J99): aroA (Q9ZKF7)
- Helicobacter pylori (strain P12): aroA (B6JMP3)
- Helicobacter pylori (strain Shi470): aroA (B2UUF9)
- Herminiimonas arsenicoxydans: aroA (A4G861)
- Herpetosiphon aurantiacus (strain ATCC 23779 / DSM 785 / 114-95): aroA (A9AZ72)
- Histophilus somni (Haemophilus somnus): aroA (P52310)
- Histophilus somni (strain 129Pt) (Haemophilus somnus): aroA (Q0I320)
- Histophilus somni (strain 2336) (Haemophilus somnus): aroA (B0UT47)
- Histoplasma mississippiense (Darling's disease fungus): HCAG_06699 (A6R8Q8)
- Hydrogenovibrio crunogenus (strain DSM 25203 / XCL-2) (Thiomicrospira crunogena): aroA (Q31GD2)
- Hyphomonas neptunium (strain ATCC 15444): aroA (Q0C5R4)
- Idiomarina loihiensis (strain ATCC BAA-735 / DSM 15497 / L2-TR): aroA (Q5QZ50)
- Jannaschia sp. (strain CCS1): aroA (Q28UI7)
- Janthinobacterium sp. (strain Marseille) (Minibacterium massiliensis): aroA (A6T1G3)
- Klebsiella pneumoniae: aroA (P24497)
- Klebsiella pneumoniae subsp. pneumoniae (strain ATCC 700721 / MGH 78578): aroA (A6T701)
- Klebsiella variicola (strain 342) (Klebsiella pneumoniae): aroA (B5XY87)
- Kluyveromyces lactis (strain ATCC 8585 / CBS 2359 / DSM 70799 / NBRC 1267 / NRRL Y-1140 / WM37) (Yeast) (Candida sphaerica): ARO1 (Q6CJC4)
- Kocuria rhizophila (strain ATCC 9341 / DSM 348 / NBRC 103217 / DC2201): aroA (B2GLU6)
- Komagataella phaffii (strain GS115 / ATCC 20864) (Yeast) (Pichia pastoris): ARO1 (C4R4R8)
- Korarchaeum cryptofilum (strain OPF8): aroA (B1L5R5)
- Koribacter versatilis (strain Ellin345): aroA (Q1IKI5)
- Laccaria bicolor (strain S238N-H82 / ATCC MYA-4686) (Bicoloured deceiver) (Laccaria laccata var. bicolor): LACBIDRAFT_233717 (B0D6H2)
- Lachancea thermotolerans (strain ATCC 56472 / CBS 6340 / NRRL Y-8284) (Yeast) (Kluyveromyces thermotolerans): ARO1 (C5DN02)
- Lactiplantibacillus plantarum (strain ATCC BAA-793 / NCIMB 8826 / WCFS1) (Lactobacillus plantarum): aroA (Q88VL2)
- Lactococcus lactis subsp. cremoris (strain MG1363): aroA (P43905)
- Lactococcus lactis subsp. cremoris (strain SK11): aroA (Q02XD1)
- Lactococcus lactis subsp. lactis (strain IL1403) (Streptococcus lactis): aroA (Q9CEU0)
- Laribacter hongkongensis (strain HLHK9): aroA (C1D543)
- Legionella pneumophila (strain Corby): aroA (A5IBR1)
- Legionella pneumophila (strain Lens): aroA (Q5WWS9)
- Legionella pneumophila (strain Paris): aroA (Q5X5E6)
- Legionella pneumophila subsp. pneumophila (strain Philadelphia 1 / ATCC 33152 / DSM 7513): aroA (Q5ZVM1)
- Leptospira biflexa serovar Patoc (strain Patoc 1 / ATCC 23582 / Paris): aroA (B0SM47)
- Leptospira biflexa serovar Patoc (strain Patoc 1 / Ames): aroA (B0SDL8)
- Leptospira borgpetersenii serovar Hardjo-bovis (strain JB197): aroA (Q04U42)
- Leptospira borgpetersenii serovar Hardjo-bovis (strain L550): aroA (Q04ZI3)
- Leptospira interrogans serogroup Icterohaemorrhagiae serovar Lai (strain 56601): aroA (Q8F6P5)
- Leptospira interrogans serogroup Icterohaemorrhagiae serovar copenhageni (strain Fiocruz L1-130): aroA (Q72PM1)
- Leuconostoc citreum (strain KM20): aroA (B1MYD1)
- Leuconostoc mesenteroides subsp. mesenteroides (strain ATCC 8293 / DSM 20343 / BCRC 11652 / CCM 1803 / JCM 6124 / NCDO 523 / NBRC 100496 / NCIMB 8023 / NCTC 12954 / NRRL B-1118 / 37Y): aroA (Q03X10)
- Limosilactobacillus fermentum (strain NBRC 3956 / LMG 18251) (Lactobacillus fermentum): aroA (B2GCR0)
- Listeria innocua serovar 6a (strain ATCC BAA-680 / CLIP 11262): aroA (Q92A85)
- Listeria monocytogenes serotype 4a (strain HCC23): aroA (B8DC03)
- Listeria monocytogenes serotype 4b (strain CLIP80459): aroA (C1KWM3)
- Listeria monocytogenes serotype 4b (strain F2365): aroA (Q71Y92)
- Listeria monocytogenes serovar 1/2a (strain ATCC BAA-679 / EGD-e): aroA (Q8Y5Y0)
- Listeria welshimeri serovar 6b (strain ATCC 35897 / DSM 20650 / CCUG 15529 / CIP 8149 / NCTC 11857 / SLCC 5334 / V8): aroA (A0AK35)
- Lodderomyces elongisporus (strain ATCC 11503 / CBS 2605 / JCM 1781 / NBRC 1676 / NRRL YB-4239) (Yeast) (Saccharomyces elongisporus): ARO1-1 (A5H2Q8), ARO1-2 (A5H2P4)
- Magnetococcus marinus (strain ATCC BAA-1437 / JCM 17883 / MC-1): aroA (A0L408)
- Malassezia globosa (strain ATCC MYA-4612 / CBS 7966) (Dandruff-associated fungus): MGL_3989 (A8QCB2)
- Mannheimia haemolytica (Pasteurella haemolytica): aroA (P54220)
- Mannheimia succiniciproducens (strain KCTC 0769BP / MBEL55E): aroA (Q65S78)
- Maricaulis maris (strain MCS10) (Caulobacter maris): aroA (Q0ATJ1)
- Marinomonas sp. (strain MWYL1): aroA (A6VXX9)
- Mesorhizobium japonicum (strain LMG 29417 / CECT 9101 / MAFF 303099) (Mesorhizobium loti (strain MAFF 303099)): aroA (Q98CC1)
